KCNK15-AS1 (Homo sapiens): relations recorded in Comparative Toxicogenomics Database

KCNK15-AS1 is affected by aflatoxin B1 [PMID 30157460]; benzo[e]pyrene [PMID 30157460]; methapyrilene [PMID 30157460].